DCLK3 (Homo sapiens): relations recorded in HumanCyc
These relations were computed from reaction records, so a cited paper may support only one of the underlying steps.

DCLK3 catalyses a step that follows the step catalysed by OGA [PMID 11788610].